Levodopa
Gallus gallus, Comparative Toxicogenomics Database, MeSH D007980

Effects on cell and tissue processes:
- Acetylcysteine inhibits the reaction [Levodopa results in increased apoptotic process], in Sympathetic Nervous System, Neurons, Cells, Cultured (PMID 8990049)
- Dithiothreitol inhibits the reaction [Levodopa results in increased apoptotic process], in Sympathetic Nervous System, Neurons, Cells, Cultured (PMID 8990049)
- Levodopa results in increased apoptotic process, in Sympathetic Nervous System, Neurons, Cells, Cultured (PMID 8990049)
